Curated chemical-gene interactions, Comparative Toxicogenomics Database
Organism: Mus musculus

Interactions in context:
- the compound inhibits the reaction [Lipopolysaccharides results in increased expression of PTGS2 protein] (PMID 24967690)

Compound: eupafolin (MeSH C503624)
